(2E,13Z)-eicosadienoyl-CoA (cpd40765) in ModelSEED biochemistry

formula C41H66N7O17P3S, charge -4; SMILES CCCCCC/C=C\CCCCCCCCC/C=C/C(=O)SCCNC(=O)CCNC(=O)[C@H](O)C(C)(C)COP(=O)([O-])OP(=O)([O-])OC[C@H]1O[C@@H](n2cnc3c(N)ncnc32)[C@H](O)[C@@H]1OP(=O)([O-])[O-]; InChIKey UODBMTONMVKPGP-XGJFVXMKSA-J

Synonyms: (2E,13Z)-eicosadienoyl-CoA(4-); (2E,13Z)-eicosadienoyl-coenzyme A(4-); (2E,13Z)-icosadienoyl-coenzyme A(4-); 2trans,13cis-eicosadienoyl-CoA(4-); 2trans,13cis-eicosadienoyl-coenzyme A(4-); 2trans,13cis-icosadienoyl-CoA(4-); 2trans,13cis-icosadienoyl-coenzyme A(4-); 3'-phosphonatoadenosine 5'-{3-[(3R)-3-hydroxy-4-({3-[(2-{[(2E,13Z)-icosa-2,13-dienoyl]sulfanyl}ethyl)amino]-3-oxopropyl}amino)-2,2-dimethyl-4-oxobutyl] diphosphate}

ChEBI 76562

Formed in:
- (R)-3-hydroxy-(13Z)-eicosenoyl-CoA <=> H2O + (2E,13Z)-eicosadienoyl-CoA (rxn51044)
Consumed in:
- NADPH + H+ + (2E,13Z)-eicosadienoyl-CoA => NADP + (13Z)-eicosenoyl-CoA (rxn51045)